Caption: It is convenient to envision sphingolipid metabolism as organized into blocks. Aa | The de novo biosynthetic pathway is initiated in the endoplasmic reticulum by the action of serine palmitoyltransferase (SPT). Sequential reactions lead to the generation of ceramides. Preferential substrates include serine and palmitoyl-CoA, but alanine or glycine and stearate or myristate can also be used. Ab–Ad | Ceramides are then incorporated into various complex sphingolipids (predominantly in the Golgi) through modifications at the 1-hydroxyl position to generate ceramide-1-phosphate (C1P), sphingomyelin or glycoceramides, which in turn serve as the precursors for the various glycosphingolipids. Ae | Ceramides can be acylated to form 1-O-acyl-ceramides. Af | In sphingolipid catabolic pathways, sphingomyelin, C1P and glycosphingolipids are hydrolysed, resulting in the formation of ceramide (see parts b, c and d). Constitutive catabolism occurs in the lysosome. Ceramide can then be deacylated to generate sphingosine, which in turn is phosphorylated to sphingosine-1-phosphate (S1P). Ag | Exit from sphingolipids is initiated by the action of S1P lyase, which cleaves S1P (or dihydroS1P) to a fatty aldehyde and ethanolamine phosphate. The fatty aldehyde undergoes further metabolism, resulting in the formation of palmitoyl-CoA. Ah | The fatty acid (FA) elongation module is an important adjunct component of the sphingolipid pathway, as sphingolipids are the primary lipids with very-long (C22–26) and ultra-long (longer than C26) fatty acyl chains. B | As the precursor of all complex sphingolipids, ceramides constitute a family of closely related molecules that contain a sphingoid base and an amino-linked FA. Different enzymes introduce variations to the basic structure. Fatty acid 2-hydroxylase introduces an OH on the fatty acyl group (variation 1). Sphingolipidδ (4)-desaturase DES1 (DEGS1) introduces a double bond in the 4–5 position of the sphingoid base (variation 2), whereas DEGS2 can introduce an OH on position 4 (not shown). Ceramide synthases introduce fatty acyl groups of distinct chain length (variation 3). SPT can utilize myristate or stearate instead of palmitate, thus introducing variations in the length of the sphingoid backbone (variation 4). SPT can also utilize alanine or glycine, thus introducing variation 5. For easy nomenclature of ceramides, the chain length of the fatty acyl group is indicated (for example, C18 Cer for the N-stearoyl ceramide). More complete nomenclature indicates the sphingoid base length and degree of FA chain desaturation, for example, 18:1C18 ceramide refers to ceramide with canonical sphingosine and stearate in amide linkage. Non-chemical terminology can also be used, for example, dihydroCer refers to ceramides lacking the 4–5 double bond. ELOVLs, elongation of very-long-chain fatty acids proteins.
Paper: Sphingolipids and their metabolism in physiology and disease. Yusuf A. Hannun, et al. Nat Rev Mol Cell Biol. ;19(3):175-191. PMC5902181, F1
Pathway figure: Sphingolipids and their metabolism in physiology and disease
